Inhibition, PTGS-1 (Prostaglandin-endoperoxide synthase 1)
Key event 1368, AOP-Wiki

Level of organisation: Molecular

Part of:
- Gastric ulcer formation (AOP 217, as key event)